# Signaling by Vasopressin
Organism: Homo sapiens
Source: CellPhoneDB v5

Ligand -> receptor pairs (+ joins subunits):
1. AVP -> AVPR2 (ligand-receptor)
2. AVP -> OXTR (ligand-receptor)
3. AVP -> AVPR1A (ligand-receptor)
4. AVP -> AVPR1B (ligand-receptor)

Ligand-side genes: AVP (Vasopressin-neurophysin 2-copeptin)
Receptor genes: AVPR1A (Vasopressin V1a receptor); AVPR1B (Vasopressin V1b receptor); AVPR2 (Vasopressin V2 receptor); OXTR (Oxytocin receptor)